iars1 (ZFIN:ZDB-GENE-030131-6325)
GO-CAM causal activity model. Organism: Danio rerio.

Annotated activities:
- iars1 acts causally upstream of or within regulation of sprouting angiogenesis [PMID 26821951]